MTORC1 signaling pathway extensively controls cellular metabolism
mTORC1, the maestro of cell metabolism and growth. Long He, et al. Genes Dev. 2025 Jan 1;39(1-2). PMC11789495, F5

The mTORC1 signaling pathway extensively controls cellular metabolism. This schematic illustrates the metabolic genes induced by mTORC1 within their respective pathways, based on our current understanding of mTORC1's regulation of glycolysis, the pentose phosphate pathway (PPP), serine/one carbon metabolism, and nucleotide metabolism. mTORC1 orchestrates this metabolic rewiring by regulating gene expression through multiple transcription factors, including Hif1a (yellow), FOXK (green), ATF4 (red), and SREBP (blue). (Figure created with BioRender.com.)

Automatic matches of the figure's words to Homo sapiens gene names (unchecked): ULK1, TFEB, HIF1A, FOXK1, ATF4, G6PD, HK2, PRPS2, CAD, SRPK2, ALDOA, TPI1, GART, PFAS, PGK1, PHGDH, PGM2, ATIC, ENO1, PSAT1, PSPH, SHMT2, MTHFD2, MTHFD1L
